Curated chemical-gene interactions, Comparative Toxicogenomics Database
Organism: Homo sapiens

The compound results in decreased activity of protein:
- INPPL1 (PMID 19694723)

Compound: 3-((4-chlorobenzyl)oxy)-N-((1S)-1-phenylethyl)-2-thiophenecarboxamide (MeSH C546412)
